Curated chemical-gene interactions, Comparative Toxicogenomics Database (part 79 of 110)
Organism: Homo sapiens

- [NOG protein co-treated with p-Chloromercuribenzoic Acid co-treated with the compound co-treated with 4-(5-benzo(1,3)dioxol-5-yl-4-pyridin-2-yl-1H-imidazol-2-yl)benzamide] results in increased expression of STK17A mRNA (PMID 27188386)
- [NOG protein co-treated with p-Chloromercuribenzoic Acid co-treated with the compound co-treated with 4-(5-benzo(1,3)dioxol-5-yl-4-pyridin-2-yl-1H-imidazol-2-yl)benzamide] results in increased expression of STS mRNA (PMID 27188386)
- [NOG protein co-treated with p-Chloromercuribenzoic Acid co-treated with the compound co-treated with 4-(5-benzo(1,3)dioxol-5-yl-4-pyridin-2-yl-1H-imidazol-2-yl)benzamide] results in increased expression of STX3 mRNA (PMID 27188386)
- [NOG protein co-treated with p-Chloromercuribenzoic Acid co-treated with the compound co-treated with 4-(5-benzo(1,3)dioxol-5-yl-4-pyridin-2-yl-1H-imidazol-2-yl)benzamide] results in increased expression of STYK1 mRNA (PMID 27188386)
- [NOG protein co-treated with p-Chloromercuribenzoic Acid co-treated with the compound co-treated with 4-(5-benzo(1,3)dioxol-5-yl-4-pyridin-2-yl-1H-imidazol-2-yl)benzamide] results in increased expression of SULT1A1 mRNA (PMID 27188386)
- [NOG protein co-treated with p-Chloromercuribenzoic Acid co-treated with the compound co-treated with 4-(5-benzo(1,3)dioxol-5-yl-4-pyridin-2-yl-1H-imidazol-2-yl)benzamide] results in increased expression of SULT1A2 mRNA (PMID 27188386)
- [NOG protein co-treated with p-Chloromercuribenzoic Acid co-treated with the compound co-treated with 4-(5-benzo(1,3)dioxol-5-yl-4-pyridin-2-yl-1H-imidazol-2-yl)benzamide] results in increased expression of SYNE1 mRNA (PMID 27188386)
- [NOG protein co-treated with p-Chloromercuribenzoic Acid co-treated with the compound co-treated with 4-(5-benzo(1,3)dioxol-5-yl-4-pyridin-2-yl-1H-imidazol-2-yl)benzamide] results in increased expression of SYT2 mRNA (PMID 27188386)
- [NOG protein co-treated with p-Chloromercuribenzoic Acid co-treated with the compound co-treated with 4-(5-benzo(1,3)dioxol-5-yl-4-pyridin-2-yl-1H-imidazol-2-yl)benzamide] results in increased expression of TACSTD2 mRNA (PMID 27188386)
- [NOG protein co-treated with p-Chloromercuribenzoic Acid co-treated with the compound co-treated with 4-(5-benzo(1,3)dioxol-5-yl-4-pyridin-2-yl-1H-imidazol-2-yl)benzamide] results in increased expression of TDO2 mRNA (PMID 27188386)
- [NOG protein co-treated with p-Chloromercuribenzoic Acid co-treated with the compound co-treated with 4-(5-benzo(1,3)dioxol-5-yl-4-pyridin-2-yl-1H-imidazol-2-yl)benzamide] results in increased expression of TES mRNA (PMID 27188386)
- [NOG protein co-treated with p-Chloromercuribenzoic Acid co-treated with the compound co-treated with 4-(5-benzo(1,3)dioxol-5-yl-4-pyridin-2-yl-1H-imidazol-2-yl)benzamide] results in increased expression of TEX19 mRNA (PMID 27188386)
- [NOG protein co-treated with p-Chloromercuribenzoic Acid co-treated with the compound co-treated with 4-(5-benzo(1,3)dioxol-5-yl-4-pyridin-2-yl-1H-imidazol-2-yl)benzamide] results in increased expression of TFAP2A mRNA (PMID 27188386)
- [NOG protein co-treated with p-Chloromercuribenzoic Acid co-treated with the compound co-treated with 4-(5-benzo(1,3)dioxol-5-yl-4-pyridin-2-yl-1H-imidazol-2-yl)benzamide] results in increased expression of TFE3 mRNA (PMID 27188386)
- [NOG protein co-treated with p-Chloromercuribenzoic Acid co-treated with the compound co-treated with 4-(5-benzo(1,3)dioxol-5-yl-4-pyridin-2-yl-1H-imidazol-2-yl)benzamide] results in increased expression of TFPI mRNA (PMID 27188386)
- [NOG protein co-treated with p-Chloromercuribenzoic Acid co-treated with the compound co-treated with 4-(5-benzo(1,3)dioxol-5-yl-4-pyridin-2-yl-1H-imidazol-2-yl)benzamide] results in increased expression of THBS1 mRNA (PMID 27188386)
- [NOG protein co-treated with p-Chloromercuribenzoic Acid co-treated with the compound co-treated with 4-(5-benzo(1,3)dioxol-5-yl-4-pyridin-2-yl-1H-imidazol-2-yl)benzamide] results in increased expression of THSD7A mRNA (PMID 27188386)
- [NOG protein co-treated with p-Chloromercuribenzoic Acid co-treated with the compound co-treated with 4-(5-benzo(1,3)dioxol-5-yl-4-pyridin-2-yl-1H-imidazol-2-yl)benzamide] results in increased expression of THUMPD3 mRNA (PMID 27188386)
- [NOG protein co-treated with p-Chloromercuribenzoic Acid co-treated with the compound co-treated with 4-(5-benzo(1,3)dioxol-5-yl-4-pyridin-2-yl-1H-imidazol-2-yl)benzamide] results in increased expression of TKT mRNA (PMID 27188386)
- [NOG protein co-treated with p-Chloromercuribenzoic Acid co-treated with the compound co-treated with 4-(5-benzo(1,3)dioxol-5-yl-4-pyridin-2-yl-1H-imidazol-2-yl)benzamide] results in increased expression of TMEM144 mRNA (PMID 27188386)
- [NOG protein co-treated with p-Chloromercuribenzoic Acid co-treated with the compound co-treated with 4-(5-benzo(1,3)dioxol-5-yl-4-pyridin-2-yl-1H-imidazol-2-yl)benzamide] results in increased expression of TMEM268 mRNA (PMID 27188386)
- [NOG protein co-treated with p-Chloromercuribenzoic Acid co-treated with the compound co-treated with 4-(5-benzo(1,3)dioxol-5-yl-4-pyridin-2-yl-1H-imidazol-2-yl)benzamide] results in increased expression of TMEM30B mRNA (PMID 27188386)
- [NOG protein co-treated with p-Chloromercuribenzoic Acid co-treated with the compound co-treated with 4-(5-benzo(1,3)dioxol-5-yl-4-pyridin-2-yl-1H-imidazol-2-yl)benzamide] results in increased expression of TMEM37 mRNA (PMID 27188386)
- [NOG protein co-treated with p-Chloromercuribenzoic Acid co-treated with the compound co-treated with 4-(5-benzo(1,3)dioxol-5-yl-4-pyridin-2-yl-1H-imidazol-2-yl)benzamide] results in increased expression of TMT1B mRNA (PMID 27188386)
- [NOG protein co-treated with p-Chloromercuribenzoic Acid co-treated with the compound co-treated with 4-(5-benzo(1,3)dioxol-5-yl-4-pyridin-2-yl-1H-imidazol-2-yl)benzamide] results in increased expression of TNFRSF10D mRNA (PMID 27188386)
- [NOG protein co-treated with p-Chloromercuribenzoic Acid co-treated with the compound co-treated with 4-(5-benzo(1,3)dioxol-5-yl-4-pyridin-2-yl-1H-imidazol-2-yl)benzamide] results in increased expression of TNFSF9 mRNA (PMID 27188386)
- [NOG protein co-treated with p-Chloromercuribenzoic Acid co-treated with the compound co-treated with 4-(5-benzo(1,3)dioxol-5-yl-4-pyridin-2-yl-1H-imidazol-2-yl)benzamide] results in increased expression of TPD52L1 mRNA (PMID 27188386)
- [NOG protein co-treated with p-Chloromercuribenzoic Acid co-treated with the compound co-treated with 4-(5-benzo(1,3)dioxol-5-yl-4-pyridin-2-yl-1H-imidazol-2-yl)benzamide] results in increased expression of TPP1 mRNA (PMID 27188386)
- [NOG protein co-treated with p-Chloromercuribenzoic Acid co-treated with the compound co-treated with 4-(5-benzo(1,3)dioxol-5-yl-4-pyridin-2-yl-1H-imidazol-2-yl)benzamide] results in increased expression of TPTE2P6 mRNA (PMID 27188386)
- [NOG protein co-treated with p-Chloromercuribenzoic Acid co-treated with the compound co-treated with 4-(5-benzo(1,3)dioxol-5-yl-4-pyridin-2-yl-1H-imidazol-2-yl)benzamide] results in increased expression of TREX1 mRNA (PMID 27188386)
- [NOG protein co-treated with p-Chloromercuribenzoic Acid co-treated with the compound co-treated with 4-(5-benzo(1,3)dioxol-5-yl-4-pyridin-2-yl-1H-imidazol-2-yl)benzamide] results in increased expression of TRIB3 mRNA (PMID 27188386)
- [NOG protein co-treated with p-Chloromercuribenzoic Acid co-treated with the compound co-treated with 4-(5-benzo(1,3)dioxol-5-yl-4-pyridin-2-yl-1H-imidazol-2-yl)benzamide] results in increased expression of TRIM73 mRNA (PMID 27188386)
- [NOG protein co-treated with p-Chloromercuribenzoic Acid co-treated with the compound co-treated with 4-(5-benzo(1,3)dioxol-5-yl-4-pyridin-2-yl-1H-imidazol-2-yl)benzamide] results in increased expression of TRO mRNA (PMID 27188386)
- [NOG protein co-treated with p-Chloromercuribenzoic Acid co-treated with the compound co-treated with 4-(5-benzo(1,3)dioxol-5-yl-4-pyridin-2-yl-1H-imidazol-2-yl)benzamide] results in increased expression of TSGA10 mRNA (PMID 27188386)
- [NOG protein co-treated with p-Chloromercuribenzoic Acid co-treated with the compound co-treated with 4-(5-benzo(1,3)dioxol-5-yl-4-pyridin-2-yl-1H-imidazol-2-yl)benzamide] results in increased expression of TWIST1 mRNA (PMID 27188386)
- [NOG protein co-treated with p-Chloromercuribenzoic Acid co-treated with the compound co-treated with 4-(5-benzo(1,3)dioxol-5-yl-4-pyridin-2-yl-1H-imidazol-2-yl)benzamide] results in increased expression of TXNL1 mRNA (PMID 27188386)
- [NOG protein co-treated with p-Chloromercuribenzoic Acid co-treated with the compound co-treated with 4-(5-benzo(1,3)dioxol-5-yl-4-pyridin-2-yl-1H-imidazol-2-yl)benzamide] results in increased expression of TXNRD1 mRNA (PMID 27188386)
- [NOG protein co-treated with p-Chloromercuribenzoic Acid co-treated with the compound co-treated with 4-(5-benzo(1,3)dioxol-5-yl-4-pyridin-2-yl-1H-imidazol-2-yl)benzamide] results in increased expression of UCHL1 mRNA (PMID 27188386)
- [NOG protein co-treated with p-Chloromercuribenzoic Acid co-treated with the compound co-treated with 4-(5-benzo(1,3)dioxol-5-yl-4-pyridin-2-yl-1H-imidazol-2-yl)benzamide] results in increased expression of UNKL mRNA (PMID 27188386)
- [NOG protein co-treated with p-Chloromercuribenzoic Acid co-treated with the compound co-treated with 4-(5-benzo(1,3)dioxol-5-yl-4-pyridin-2-yl-1H-imidazol-2-yl)benzamide] results in increased expression of USP28 mRNA (PMID 27188386)
- [NOG protein co-treated with p-Chloromercuribenzoic Acid co-treated with the compound co-treated with 4-(5-benzo(1,3)dioxol-5-yl-4-pyridin-2-yl-1H-imidazol-2-yl)benzamide] results in increased expression of USP43 mRNA (PMID 27188386)
- [NOG protein co-treated with p-Chloromercuribenzoic Acid co-treated with the compound co-treated with 4-(5-benzo(1,3)dioxol-5-yl-4-pyridin-2-yl-1H-imidazol-2-yl)benzamide] results in increased expression of VEGFA mRNA (PMID 27188386)
- [NOG protein co-treated with p-Chloromercuribenzoic Acid co-treated with the compound co-treated with 4-(5-benzo(1,3)dioxol-5-yl-4-pyridin-2-yl-1H-imidazol-2-yl)benzamide] results in increased expression of VGF mRNA (PMID 27188386)
- [NOG protein co-treated with p-Chloromercuribenzoic Acid co-treated with the compound co-treated with 4-(5-benzo(1,3)dioxol-5-yl-4-pyridin-2-yl-1H-imidazol-2-yl)benzamide] results in increased expression of VGLL1 mRNA (PMID 27188386)
- [NOG protein co-treated with p-Chloromercuribenzoic Acid co-treated with the compound co-treated with 4-(5-benzo(1,3)dioxol-5-yl-4-pyridin-2-yl-1H-imidazol-2-yl)benzamide] results in increased expression of WNT6 mRNA (PMID 27188386)
- [NOG protein co-treated with p-Chloromercuribenzoic Acid co-treated with the compound co-treated with 4-(5-benzo(1,3)dioxol-5-yl-4-pyridin-2-yl-1H-imidazol-2-yl)benzamide] results in increased expression of WWTR1 mRNA (PMID 27188386)
- [NOG protein co-treated with p-Chloromercuribenzoic Acid co-treated with the compound co-treated with 4-(5-benzo(1,3)dioxol-5-yl-4-pyridin-2-yl-1H-imidazol-2-yl)benzamide] results in increased expression of XIST mRNA (PMID 27188386)
- [NOG protein co-treated with p-Chloromercuribenzoic Acid co-treated with the compound co-treated with 4-(5-benzo(1,3)dioxol-5-yl-4-pyridin-2-yl-1H-imidazol-2-yl)benzamide] results in increased expression of YARS1 mRNA (PMID 27188386)
- [NOG protein co-treated with p-Chloromercuribenzoic Acid co-treated with the compound co-treated with 4-(5-benzo(1,3)dioxol-5-yl-4-pyridin-2-yl-1H-imidazol-2-yl)benzamide] results in increased expression of ZDHHC13 mRNA (PMID 27188386)
- [NOG protein co-treated with p-Chloromercuribenzoic Acid co-treated with the compound co-treated with 4-(5-benzo(1,3)dioxol-5-yl-4-pyridin-2-yl-1H-imidazol-2-yl)benzamide] results in increased expression of ZFP36 mRNA (PMID 27188386)
- [NOG protein co-treated with p-Chloromercuribenzoic Acid co-treated with the compound co-treated with 4-(5-benzo(1,3)dioxol-5-yl-4-pyridin-2-yl-1H-imidazol-2-yl)benzamide] results in increased expression of ZNF750 mRNA (PMID 27188386)
- [NOG protein co-treated with Phenylmercuric Acetate co-treated with the compound co-treated with 4-(5-benzo(1,3)dioxol-5-yl-4-pyridin-2-yl-1H-imidazol-2-yl)benzamide] affects the expression of SHC3 mRNA (PMID 27188386)
- [NOG protein co-treated with Phenylmercuric Acetate co-treated with the compound co-treated with 4-(5-benzo(1,3)dioxol-5-yl-4-pyridin-2-yl-1H-imidazol-2-yl)benzamide] results in decreased expression of NOS1 mRNA (PMID 27188386)
- [NOG protein co-treated with Phenylmercuric Acetate co-treated with the compound co-treated with 4-(5-benzo(1,3)dioxol-5-yl-4-pyridin-2-yl-1H-imidazol-2-yl)benzamide] results in decreased expression of NPAS4 mRNA (PMID 27188386)
- [NOG protein co-treated with Phenylmercuric Acetate co-treated with the compound co-treated with 4-(5-benzo(1,3)dioxol-5-yl-4-pyridin-2-yl-1H-imidazol-2-yl)benzamide] results in decreased expression of NPRL3 mRNA (PMID 27188386)
- [NOG protein co-treated with Phenylmercuric Acetate co-treated with the compound co-treated with 4-(5-benzo(1,3)dioxol-5-yl-4-pyridin-2-yl-1H-imidazol-2-yl)benzamide] results in decreased expression of NPTX1 mRNA (PMID 27188386)
- [NOG protein co-treated with Phenylmercuric Acetate co-treated with the compound co-treated with 4-(5-benzo(1,3)dioxol-5-yl-4-pyridin-2-yl-1H-imidazol-2-yl)benzamide] results in decreased expression of NPTX2 mRNA (PMID 27188386)
- [NOG protein co-treated with Phenylmercuric Acetate co-treated with the compound co-treated with 4-(5-benzo(1,3)dioxol-5-yl-4-pyridin-2-yl-1H-imidazol-2-yl)benzamide] results in decreased expression of NPTXR mRNA (PMID 27188386)
- [NOG protein co-treated with Phenylmercuric Acetate co-treated with the compound co-treated with 4-(5-benzo(1,3)dioxol-5-yl-4-pyridin-2-yl-1H-imidazol-2-yl)benzamide] results in decreased expression of NPY1R mRNA (PMID 27188386)
- [NOG protein co-treated with Phenylmercuric Acetate co-treated with the compound co-treated with 4-(5-benzo(1,3)dioxol-5-yl-4-pyridin-2-yl-1H-imidazol-2-yl)benzamide] results in decreased expression of NPY2R mRNA (PMID 27188386)
- [NOG protein co-treated with Phenylmercuric Acetate co-treated with the compound co-treated with 4-(5-benzo(1,3)dioxol-5-yl-4-pyridin-2-yl-1H-imidazol-2-yl)benzamide] results in decreased expression of NR2C2 mRNA (PMID 27188386)
- [NOG protein co-treated with Phenylmercuric Acetate co-treated with the compound co-treated with 4-(5-benzo(1,3)dioxol-5-yl-4-pyridin-2-yl-1H-imidazol-2-yl)benzamide] results in decreased expression of NRARP mRNA (PMID 27188386)
- [NOG protein co-treated with Phenylmercuric Acetate co-treated with the compound co-treated with 4-(5-benzo(1,3)dioxol-5-yl-4-pyridin-2-yl-1H-imidazol-2-yl)benzamide] results in decreased expression of NRG1 mRNA (PMID 27188386)
- [NOG protein co-treated with Phenylmercuric Acetate co-treated with the compound co-treated with 4-(5-benzo(1,3)dioxol-5-yl-4-pyridin-2-yl-1H-imidazol-2-yl)benzamide] results in decreased expression of NRG3 mRNA (PMID 27188386)
- [NOG protein co-treated with Phenylmercuric Acetate co-treated with the compound co-treated with 4-(5-benzo(1,3)dioxol-5-yl-4-pyridin-2-yl-1H-imidazol-2-yl)benzamide] results in decreased expression of NRIP3 mRNA (PMID 27188386)
- [NOG protein co-treated with Phenylmercuric Acetate co-treated with the compound co-treated with 4-(5-benzo(1,3)dioxol-5-yl-4-pyridin-2-yl-1H-imidazol-2-yl)benzamide] results in decreased expression of NRTN mRNA (PMID 27188386)
- [NOG protein co-treated with Phenylmercuric Acetate co-treated with the compound co-treated with 4-(5-benzo(1,3)dioxol-5-yl-4-pyridin-2-yl-1H-imidazol-2-yl)benzamide] results in decreased expression of NRXN1 mRNA (PMID 27188386)
- [NOG protein co-treated with Phenylmercuric Acetate co-treated with the compound co-treated with 4-(5-benzo(1,3)dioxol-5-yl-4-pyridin-2-yl-1H-imidazol-2-yl)benzamide] results in decreased expression of NRXN2 mRNA (PMID 27188386)
- [NOG protein co-treated with Phenylmercuric Acetate co-treated with the compound co-treated with 4-(5-benzo(1,3)dioxol-5-yl-4-pyridin-2-yl-1H-imidazol-2-yl)benzamide] results in decreased expression of NSD2 mRNA (PMID 27188386)
- [NOG protein co-treated with Phenylmercuric Acetate co-treated with the compound co-treated with 4-(5-benzo(1,3)dioxol-5-yl-4-pyridin-2-yl-1H-imidazol-2-yl)benzamide] results in decreased expression of NSL1 mRNA (PMID 27188386)
- [NOG protein co-treated with Phenylmercuric Acetate co-treated with the compound co-treated with 4-(5-benzo(1,3)dioxol-5-yl-4-pyridin-2-yl-1H-imidazol-2-yl)benzamide] results in decreased expression of NT5DC2 mRNA (PMID 27188386)
- [NOG protein co-treated with Phenylmercuric Acetate co-treated with the compound co-treated with 4-(5-benzo(1,3)dioxol-5-yl-4-pyridin-2-yl-1H-imidazol-2-yl)benzamide] results in decreased expression of NUCKS1 mRNA (PMID 27188386)
- [NOG protein co-treated with Phenylmercuric Acetate co-treated with the compound co-treated with 4-(5-benzo(1,3)dioxol-5-yl-4-pyridin-2-yl-1H-imidazol-2-yl)benzamide] results in decreased expression of NUFIP1 mRNA (PMID 27188386)
- [NOG protein co-treated with Phenylmercuric Acetate co-treated with the compound co-treated with 4-(5-benzo(1,3)dioxol-5-yl-4-pyridin-2-yl-1H-imidazol-2-yl)benzamide] results in decreased expression of NUP210 mRNA (PMID 27188386)
- [NOG protein co-treated with Phenylmercuric Acetate co-treated with the compound co-treated with 4-(5-benzo(1,3)dioxol-5-yl-4-pyridin-2-yl-1H-imidazol-2-yl)benzamide] results in decreased expression of NUSAP1 mRNA (PMID 27188386)
- [NOG protein co-treated with Phenylmercuric Acetate co-treated with the compound co-treated with 4-(5-benzo(1,3)dioxol-5-yl-4-pyridin-2-yl-1H-imidazol-2-yl)benzamide] results in decreased expression of NYNRIN mRNA (PMID 27188386)
- [NOG protein co-treated with Phenylmercuric Acetate co-treated with the compound co-treated with 4-(5-benzo(1,3)dioxol-5-yl-4-pyridin-2-yl-1H-imidazol-2-yl)benzamide] results in decreased expression of ODAD2 mRNA (PMID 27188386)
- [NOG protein co-treated with Phenylmercuric Acetate co-treated with the compound co-treated with 4-(5-benzo(1,3)dioxol-5-yl-4-pyridin-2-yl-1H-imidazol-2-yl)benzamide] results in decreased expression of ODAD4 mRNA (PMID 27188386)
- [NOG protein co-treated with Phenylmercuric Acetate co-treated with the compound co-treated with 4-(5-benzo(1,3)dioxol-5-yl-4-pyridin-2-yl-1H-imidazol-2-yl)benzamide] results in decreased expression of OLA1 mRNA (PMID 27188386)
- [NOG protein co-treated with Phenylmercuric Acetate co-treated with the compound co-treated with 4-(5-benzo(1,3)dioxol-5-yl-4-pyridin-2-yl-1H-imidazol-2-yl)benzamide] results in decreased expression of OLFM1 mRNA (PMID 27188386)
- [NOG protein co-treated with Phenylmercuric Acetate co-treated with the compound co-treated with 4-(5-benzo(1,3)dioxol-5-yl-4-pyridin-2-yl-1H-imidazol-2-yl)benzamide] results in decreased expression of OLMALINC mRNA (PMID 27188386)
- [NOG protein co-treated with Phenylmercuric Acetate co-treated with the compound co-treated with 4-(5-benzo(1,3)dioxol-5-yl-4-pyridin-2-yl-1H-imidazol-2-yl)benzamide] results in decreased expression of OPLAH mRNA (PMID 27188386)
- [NOG protein co-treated with Phenylmercuric Acetate co-treated with the compound co-treated with 4-(5-benzo(1,3)dioxol-5-yl-4-pyridin-2-yl-1H-imidazol-2-yl)benzamide] results in decreased expression of ORM1 mRNA (PMID 27188386)
- [NOG protein co-treated with Phenylmercuric Acetate co-treated with the compound co-treated with 4-(5-benzo(1,3)dioxol-5-yl-4-pyridin-2-yl-1H-imidazol-2-yl)benzamide] results in decreased expression of OSBPL6 mRNA (PMID 27188386)
- [NOG protein co-treated with Phenylmercuric Acetate co-treated with the compound co-treated with 4-(5-benzo(1,3)dioxol-5-yl-4-pyridin-2-yl-1H-imidazol-2-yl)benzamide] results in decreased expression of OTUD1 mRNA (PMID 27188386)
- [NOG protein co-treated with Phenylmercuric Acetate co-treated with the compound co-treated with 4-(5-benzo(1,3)dioxol-5-yl-4-pyridin-2-yl-1H-imidazol-2-yl)benzamide] results in decreased expression of OTX2 mRNA (PMID 27188386)
- [NOG protein co-treated with Phenylmercuric Acetate co-treated with the compound co-treated with 4-(5-benzo(1,3)dioxol-5-yl-4-pyridin-2-yl-1H-imidazol-2-yl)benzamide] results in decreased expression of OVOS2P mRNA (PMID 27188386)
- [NOG protein co-treated with Phenylmercuric Acetate co-treated with the compound co-treated with 4-(5-benzo(1,3)dioxol-5-yl-4-pyridin-2-yl-1H-imidazol-2-yl)benzamide] results in decreased expression of PABIR2 mRNA (PMID 27188386)
- [NOG protein co-treated with Phenylmercuric Acetate co-treated with the compound co-treated with 4-(5-benzo(1,3)dioxol-5-yl-4-pyridin-2-yl-1H-imidazol-2-yl)benzamide] results in decreased expression of PADI3 mRNA (PMID 27188386)
- [NOG protein co-treated with Phenylmercuric Acetate co-treated with the compound co-treated with 4-(5-benzo(1,3)dioxol-5-yl-4-pyridin-2-yl-1H-imidazol-2-yl)benzamide] results in decreased expression of PAFAH1B1 mRNA (PMID 27188386)
- [NOG protein co-treated with Phenylmercuric Acetate co-treated with the compound co-treated with 4-(5-benzo(1,3)dioxol-5-yl-4-pyridin-2-yl-1H-imidazol-2-yl)benzamide] results in decreased expression of PAK1 mRNA (PMID 27188386)
- [NOG protein co-treated with Phenylmercuric Acetate co-treated with the compound co-treated with 4-(5-benzo(1,3)dioxol-5-yl-4-pyridin-2-yl-1H-imidazol-2-yl)benzamide] results in decreased expression of PAK3 mRNA (PMID 27188386)
- [NOG protein co-treated with Phenylmercuric Acetate co-treated with the compound co-treated with 4-(5-benzo(1,3)dioxol-5-yl-4-pyridin-2-yl-1H-imidazol-2-yl)benzamide] results in decreased expression of PAK5 mRNA (PMID 27188386)
- [NOG protein co-treated with Phenylmercuric Acetate co-treated with the compound co-treated with 4-(5-benzo(1,3)dioxol-5-yl-4-pyridin-2-yl-1H-imidazol-2-yl)benzamide] results in decreased expression of PALD1 mRNA (PMID 27188386)
- [NOG protein co-treated with Phenylmercuric Acetate co-treated with the compound co-treated with 4-(5-benzo(1,3)dioxol-5-yl-4-pyridin-2-yl-1H-imidazol-2-yl)benzamide] results in decreased expression of PAMR1 mRNA (PMID 27188386)
- [NOG protein co-treated with Phenylmercuric Acetate co-treated with the compound co-treated with 4-(5-benzo(1,3)dioxol-5-yl-4-pyridin-2-yl-1H-imidazol-2-yl)benzamide] results in decreased expression of PAN2 mRNA (PMID 27188386)
- [NOG protein co-treated with Phenylmercuric Acetate co-treated with the compound co-treated with 4-(5-benzo(1,3)dioxol-5-yl-4-pyridin-2-yl-1H-imidazol-2-yl)benzamide] results in decreased expression of PAPLN mRNA (PMID 27188386)
- [NOG protein co-treated with Phenylmercuric Acetate co-treated with the compound co-treated with 4-(5-benzo(1,3)dioxol-5-yl-4-pyridin-2-yl-1H-imidazol-2-yl)benzamide] results in decreased expression of PAPOLG mRNA (PMID 27188386)
- [NOG protein co-treated with Phenylmercuric Acetate co-treated with the compound co-treated with 4-(5-benzo(1,3)dioxol-5-yl-4-pyridin-2-yl-1H-imidazol-2-yl)benzamide] results in decreased expression of PAPSS2 mRNA (PMID 27188386)
- [NOG protein co-treated with Phenylmercuric Acetate co-treated with the compound co-treated with 4-(5-benzo(1,3)dioxol-5-yl-4-pyridin-2-yl-1H-imidazol-2-yl)benzamide] results in decreased expression of PAQR8 mRNA (PMID 27188386)
- [NOG protein co-treated with Phenylmercuric Acetate co-treated with the compound co-treated with 4-(5-benzo(1,3)dioxol-5-yl-4-pyridin-2-yl-1H-imidazol-2-yl)benzamide] results in decreased expression of PAQR9 mRNA (PMID 27188386)
- [NOG protein co-treated with Phenylmercuric Acetate co-treated with the compound co-treated with 4-(5-benzo(1,3)dioxol-5-yl-4-pyridin-2-yl-1H-imidazol-2-yl)benzamide] results in decreased expression of PARP16 mRNA (PMID 27188386)
- [NOG protein co-treated with Phenylmercuric Acetate co-treated with the compound co-treated with 4-(5-benzo(1,3)dioxol-5-yl-4-pyridin-2-yl-1H-imidazol-2-yl)benzamide] results in decreased expression of PASK mRNA (PMID 27188386)
- [NOG protein co-treated with Phenylmercuric Acetate co-treated with the compound co-treated with 4-(5-benzo(1,3)dioxol-5-yl-4-pyridin-2-yl-1H-imidazol-2-yl)benzamide] results in decreased expression of PAX6 mRNA (PMID 27188386)
- [NOG protein co-treated with Phenylmercuric Acetate co-treated with the compound co-treated with 4-(5-benzo(1,3)dioxol-5-yl-4-pyridin-2-yl-1H-imidazol-2-yl)benzamide] results in decreased expression of PAXIP1-DT mRNA (PMID 27188386)
- [NOG protein co-treated with Phenylmercuric Acetate co-treated with the compound co-treated with 4-(5-benzo(1,3)dioxol-5-yl-4-pyridin-2-yl-1H-imidazol-2-yl)benzamide] results in decreased expression of PBX1 mRNA (PMID 27188386)
- [NOG protein co-treated with Phenylmercuric Acetate co-treated with the compound co-treated with 4-(5-benzo(1,3)dioxol-5-yl-4-pyridin-2-yl-1H-imidazol-2-yl)benzamide] results in decreased expression of PCAT7 mRNA (PMID 27188386)
- [NOG protein co-treated with Phenylmercuric Acetate co-treated with the compound co-treated with 4-(5-benzo(1,3)dioxol-5-yl-4-pyridin-2-yl-1H-imidazol-2-yl)benzamide] results in decreased expression of PCDH18 mRNA (PMID 27188386)
- [NOG protein co-treated with Phenylmercuric Acetate co-treated with the compound co-treated with 4-(5-benzo(1,3)dioxol-5-yl-4-pyridin-2-yl-1H-imidazol-2-yl)benzamide] results in decreased expression of PCGF2 mRNA (PMID 27188386)
- [NOG protein co-treated with Phenylmercuric Acetate co-treated with the compound co-treated with 4-(5-benzo(1,3)dioxol-5-yl-4-pyridin-2-yl-1H-imidazol-2-yl)benzamide] results in decreased expression of PCM1 mRNA (PMID 27188386)
- [NOG protein co-treated with Phenylmercuric Acetate co-treated with the compound co-treated with 4-(5-benzo(1,3)dioxol-5-yl-4-pyridin-2-yl-1H-imidazol-2-yl)benzamide] results in decreased expression of PCMTD1 mRNA (PMID 27188386)
- [NOG protein co-treated with Phenylmercuric Acetate co-treated with the compound co-treated with 4-(5-benzo(1,3)dioxol-5-yl-4-pyridin-2-yl-1H-imidazol-2-yl)benzamide] results in decreased expression of PCOLCE2 mRNA (PMID 27188386)
- [NOG protein co-treated with Phenylmercuric Acetate co-treated with the compound co-treated with 4-(5-benzo(1,3)dioxol-5-yl-4-pyridin-2-yl-1H-imidazol-2-yl)benzamide] results in decreased expression of PCSK1 mRNA (PMID 27188386)
- [NOG protein co-treated with Phenylmercuric Acetate co-treated with the compound co-treated with 4-(5-benzo(1,3)dioxol-5-yl-4-pyridin-2-yl-1H-imidazol-2-yl)benzamide] results in decreased expression of PCSK9 mRNA (PMID 27188386)
- [NOG protein co-treated with Phenylmercuric Acetate co-treated with the compound co-treated with 4-(5-benzo(1,3)dioxol-5-yl-4-pyridin-2-yl-1H-imidazol-2-yl)benzamide] results in decreased expression of PCYT1B mRNA (PMID 27188386)
- [NOG protein co-treated with Phenylmercuric Acetate co-treated with the compound co-treated with 4-(5-benzo(1,3)dioxol-5-yl-4-pyridin-2-yl-1H-imidazol-2-yl)benzamide] results in decreased expression of PDCD7 mRNA (PMID 27188386)
- [NOG protein co-treated with Phenylmercuric Acetate co-treated with the compound co-treated with 4-(5-benzo(1,3)dioxol-5-yl-4-pyridin-2-yl-1H-imidazol-2-yl)benzamide] results in decreased expression of PDE10A mRNA (PMID 27188386)
- [NOG protein co-treated with Phenylmercuric Acetate co-treated with the compound co-treated with 4-(5-benzo(1,3)dioxol-5-yl-4-pyridin-2-yl-1H-imidazol-2-yl)benzamide] results in decreased expression of PDE5A mRNA (PMID 27188386)
- [NOG protein co-treated with Phenylmercuric Acetate co-treated with the compound co-treated with 4-(5-benzo(1,3)dioxol-5-yl-4-pyridin-2-yl-1H-imidazol-2-yl)benzamide] results in decreased expression of PDE6B mRNA (PMID 27188386)
- [NOG protein co-treated with Phenylmercuric Acetate co-treated with the compound co-treated with 4-(5-benzo(1,3)dioxol-5-yl-4-pyridin-2-yl-1H-imidazol-2-yl)benzamide] results in decreased expression of PDE7A mRNA (PMID 27188386)
- [NOG protein co-treated with Phenylmercuric Acetate co-treated with the compound co-treated with 4-(5-benzo(1,3)dioxol-5-yl-4-pyridin-2-yl-1H-imidazol-2-yl)benzamide] results in decreased expression of PDE9A mRNA (PMID 27188386)
- [NOG protein co-treated with Phenylmercuric Acetate co-treated with the compound co-treated with 4-(5-benzo(1,3)dioxol-5-yl-4-pyridin-2-yl-1H-imidazol-2-yl)benzamide] results in decreased expression of PDK1 mRNA (PMID 27188386)
- [NOG protein co-treated with Phenylmercuric Acetate co-treated with the compound co-treated with 4-(5-benzo(1,3)dioxol-5-yl-4-pyridin-2-yl-1H-imidazol-2-yl)benzamide] results in decreased expression of PDK3 mRNA (PMID 27188386)
- [NOG protein co-treated with Phenylmercuric Acetate co-treated with the compound co-treated with 4-(5-benzo(1,3)dioxol-5-yl-4-pyridin-2-yl-1H-imidazol-2-yl)benzamide] results in decreased expression of PDS5A mRNA (PMID 27188386)
- [NOG protein co-treated with Phenylmercuric Acetate co-treated with the compound co-treated with 4-(5-benzo(1,3)dioxol-5-yl-4-pyridin-2-yl-1H-imidazol-2-yl)benzamide] results in decreased expression of PER2 mRNA (PMID 27188386)
- [NOG protein co-treated with Phenylmercuric Acetate co-treated with the compound co-treated with 4-(5-benzo(1,3)dioxol-5-yl-4-pyridin-2-yl-1H-imidazol-2-yl)benzamide] results in decreased expression of PER3 mRNA (PMID 27188386)
- [NOG protein co-treated with Phenylmercuric Acetate co-treated with the compound co-treated with 4-(5-benzo(1,3)dioxol-5-yl-4-pyridin-2-yl-1H-imidazol-2-yl)benzamide] results in decreased expression of PEX2 mRNA (PMID 27188386)
- [NOG protein co-treated with Phenylmercuric Acetate co-treated with the compound co-treated with 4-(5-benzo(1,3)dioxol-5-yl-4-pyridin-2-yl-1H-imidazol-2-yl)benzamide] results in decreased expression of PGAP1 mRNA (PMID 27188386)

Compound: dorsomorphin (MeSH C516138)
